Regulon: GmuR regulon
Species: Bacillus halodurans C-125
Database: RegPrecise 3
Biological process: Glucomannan utilization
Regulator family: GntR/Others
Regulator locus tag: BH3917
Regulog: GmuR - Bacillales
Regulator type: Transcription factor
Regulation mode: repressor
Size: 6 genes in 1 operons
Method: comparative genomics reconstruction; positions are relative to the first gene's start codon

Regulated operons:
Operon gmuB-gmuA-gmuC-gmuD-gmuR-BH3916
  Site: TAAAAGTATAGACATTTA at -81 (score 6.9)
  gmuB (BH3921): Glucomannan-related PTS system, IIB component (EC 2.7.1.69)
  gmuA (BH3920): Glucomannan-related PTS system, IIA component (EC 2.7.1.69)
  gmuC (BH3919): Glucomannan-related PTS system, IIC component (EC 2.7.1.69)
  gmuD (BH3918): 6-phospho-beta-glucosidase
  gmuR (BH3917): Transcriptional regulator of glucomannan utilization, GntR family
  BH3916: Mannose-6-phosphate isomerase (EC 5.3.1.8)
